Organism: Arabidopsis thaliana
EC: 4.1.3.4

## Reactions catalysed
3-Hydroxy-3-methylglutaryl-CoA => Acetyl-CoA + Acetoacetic acid

## Function
Involved in the catabolism of branched amino acids such as leucine.

Enzyme or complex: Hydroxymethylglutaryl-CoA lyase, mitochondrial (HMGCL, UniProt O81027)